Pathway figure: Hypothalamic AMPKA1-JNK1 signaling coordinates energy homeostasis via the SNS and PSNS
Paper: Attack of the kinases: JNK signaling in metabolism. Iara Fernández-González, et al. Am J Physiol Regul Integr Comp Physiol. 2026 Apr 01;330(4). PMC13046426, F4

Caption: AMP-activated protein kinase alpha 1 subunit (AMPKα1) activity in steroidogenic factor (SF1) neurons of the ventromedial nucleus of the hypothalamus (VMH) modulates endoplasmic reticulum (ER) stress and ceramide levels. This pathway enhances sympathetic nervous system (SNS) output to brown adipose tissue (BAT), promoting thermogenesis and energy expenditure. In parallel, c-Jun N-terminal kinase 1 (JNK1)-mediated activation of the parasympathetic nervous system (PSNS) elicits hepatic de novo lipogenesis and triglyceride (TGs) synthesis to fuel BAT. Dysregulation leads to defective BAT mobilization and impaired metabolic responses. This dichotomic mechanism plays a key role in mediating the central actions of thyroid hormones, and adaptation to cold exposure. Genetic ablation of JNK1 in SF1 neurons impairs the lipogenic effects of T3 and temperature defense upon cold. 3V: third ventricle; ARC: arcuate nucleus of the hypothalamus; β3-AR: beta-3 adrenergic receptor; T3: triiodothyronine; TRα: thyroid hormone receptor alpha
